Ethylmalonyl-CoA (cpd18009) in ModelSEED biochemistry

formula C26H37N7O19P3S, charge -5; SMILES CC[C@@H](C(=O)[O-])C(=O)SCCNC(=O)CCNC(=O)[C@H](O)C(C)(C)COP(=O)([O-])OP(=O)([O-])OC[C@H]1O[C@@H](n2cnc3c(N)ncnc32)[C@H](O)[C@@H]1OP(=O)([O-])[O-]; InChIKey VUGZQVCBBBEZQE-UQCJFRAESA-I

Synonyms: (2S)-ethylmalonyl-CoA; (2S)-2-ethylmalonyl-CoA(5-); (2S)-Ethylmalonyl-CoA; (2S)-ethylmalonyl coenzyme A(5-); (S)-ethylmalonyl-CoA; (S)-2-ethylmalonyl-CoA(5-); (S)-Ethylmalonyl-CoA; (S)-ethylmalonyl coenzyme A(5-)

KEGG C18026; MetaCyc CPD-9406; ChEBI 60909

Formed in:
- ATP + Butyryl-CoA + H2CO3 <=> ADP + Phosphate + H+ + Ethylmalonyl-CoA (rxn14157, EC 6.4.1.3)
Consumed in:
- 7 NADPH + 15 H+ + 2 Malonyl-CoA + 5 Methylmalonyl-CoA + Ethylmalonyl-CoA => 3 H2O + 7 NADP + 8 CoA + 8 CO2 + Tylactone (rxn15614)
- 7 NADPH + 15 H+ + 2 Malonyl-CoA + 5 L-methylmalonyl-CoA + Ethylmalonyl-CoA => 3 H2O + 7 NADP + 8 CoA + 8 CO2 + Tylactone (rxn15615)
- NADP + Ethylmalonyl-CoA <=> NADPH + CO2 + Crotonyl-CoA (rxn16150, EC 1.3.1.85)
- H+ + Ethylmalonyl-CoA => CO2 + Butyryl-CoA (rxn16805, EC 4.1.1.94)
- Ethylmalonyl-CoA <=> (2R)-Ethylmalonyl-CoA (rxn16825, EC 5.1.99.1)
- Ethylmalonyl-CoA <=> (2S)-Methylsuccinyl-CoA (rxn25268)
- 7 NADPH + 15 H+ + 2 Malonyl-CoA + Ethylmalonyl-CoA => 3 H2O + 7 NADP + 8 CoA + 8 CO2 + Tylactone (rxn41716)